Data on one enzyme class from the literature (BRENDA) (part 14 of 18)
Reaction: Cyclizes part of a (1->4)-alpha-D-glucan chain by formation of a (1->4)-alpha-D-glucosidic bond

Temperature optimum (continued):
- 90 °C (maximal cyclization activity of enzyme immobilized on glyoxyl-agarose, substrate: dextrin); Thermoanaerobacter sp. [Tardioli 2006]
- 90-100 °C (cyclodextrin synthesis); Thermococcus sp. [Tachibana 1999]
- 90-95 °C; Thermoanaerobacter sp. [Tachibana 1999]
- 95 °C (purified enzyme); Pyrococcus furiosus [Lee 2007]

Temperature range:
- 10-80 °C; Cytobacillus firmus [Jaitak 2009]
- 20-60 °C (about 65% activity at 20°C, around 95-100% activity at 30-50°C, about 50% activity at 60°C); Paenibacillus illinoisensis [Lee 2013]
- 20-70 °C; Bacillus sp. (in: Bacteria) [Jung 2007]
- 20-75 °C (activity range); Priestia megaterium [Pishtiyski 2008]
- 20-80 °C; Paenibacillus illinoisensis [Doukyu 2003]
- 28-44 °C; Paenibacillus macerans [Han 2013a]
- 30-65 °C (No. 5 strain); Bacillus sp. (in: Bacteria) [Kitahata 1974]
- 30-70 °C; Paenibacillus macerans, Weizmannia coagulans, Niallia circulans [Kitahata 1974, Kato 1984, Akimaru 1991]
- 30-70 °C (30°C: about 45% of maximal activity, 70°C: about 80% of maximal activity, native enzyme); Paenibacillus macerans [Kaulpiboon 2007]
- 30-70 °C (30°C: about 450% of maximal activity, 90°C: about 50% of maximal activity, native enzyme); Paenibacillus sp. [Kaulpiboon 2007]
- 30-70 °C (ATCC 21783); Niallia circulans [Kato 1984]
- 30-85 °C; Cytobacillus firmus [Moriwaki 2007]
- 35 °C (50% of maximum activity); Haloferax mediterranei [Bautista 2012]
- 35-70 °C (ATCC 21783); Niallia circulans [Nakamura 1976]
- 35-80 °C (activity range, about 35% of maximal activity at 35°C and 80°C); Lysinibacillus sphaericus [Moriwaki 2009]
- 40-107 °C; Thermococcus sp. [Yamamoto 1999]
- 40-50 °C (more than 95% of maximum activity, recombinant enzyme); Paenibacillus macerans [Li 2010b]
- 40-60 °C (activity measurement at); Paenibacillus sp. [Kaulpiboon 2010a]
- 40-60 °C (the enzyme activity increases from 40 to 50°C and decreases after 50°C, but it is considerable till 60°C); Bacillus sp. ND1 [Upadhyay 2019]
- 40-70 °C (40°C: about 50% of maximal activity, 70°C: about 80% of maximal activity); Paenibacillus macerans [Qi 2004]
- 40-90 °C (immobilized enzyme); Thermoanaerobacter sp. [Amud 2008]
- 45-70 °C (45°C: soluble enzyme shows about 50% of maximal activity, enzyme immobilized on glyoxyl-agarose shows about 60% of maximal activity, 70°C: soluble enzyme shows about 60% of maximal activity, enzyme immobilized on gyoxyl-agarose shows about 75% of maximal activity); Niallia circulans [Ferrarotti 2006]
- 50-60 °C (most active); Bacillus sp. G-825-6 [Sonnendecker 2019a]
- 50-70 °C (50°C: about 15% of maximal activity, 70°C: about 20% of maximal activity); Bacillus sp. (in: Bacteria) [Sian 2004]
- 50-70 °C (more than 70% activity between 50 and 70°C); Alkalihalobacillus lehensis [Elbaz 2015]
- 50-80 °C; Paenibacillus macerans, Thermoanaerobacter sp. [Svensson 2009]
- 50-80 °C (the enzyme maintains more than 50% cyclization activity between 50 and 80°C); Parageobacillus thermoglucosidasius [Jia 2018]
- 50-90 °C (50°C: about 45% of maximal activity, 90°C: about 35% of maximal activity); Bacillus sp. (in: Bacteria) [Rahman 2006]
- 55-70 °C (55°C: about 75% of maximal activity, 70°C: about 90% of maximal activity); Anaerobranca gottschalkii [Thiemann 2004]
- 55-80 °C (55°C: about 60% of maximal activity, about 40% of maximal activity); Paenibacillus campinasensis [Alves-Prado 2006]
- 60 °C (50% of maximum activity); Haloferax mediterranei [Bautista 2012]
- 60 °C (76% of maximum activity); Salipaludibacillus agaradhaerens [Ibrahim 2012]
- 60-100 °C (60°C: about 55% of maximal activity, 100°C: about 50% of maximal activity, soluble enzyme and enzyme immobilized on glyoxyl-agarose, substrate: dextrin); Thermoanaerobacter sp. [Tardioli 2006]
- 60-70 °C; Alkalihalobacillus pseudalcaliphilus [Atanasova 2011]
- 70-80 °C (most active); Geobacillus stearothermophilus [Sonnendecker 2019a]
- 80-120 °C; Thermococcus sp. [Tachibana 1999]

pI:
- 5.3 (isoelectric focusing); Paenibacillus campinasensis [Alves-Prado 2007]
- 8.8; Bacillus sp. (in: Bacteria) [Sian 2004]

pH stability:
- the immobilized and the crosslinked imprinted CGTase are more stable than the native enzyme in the pH ranges from 3 to 6 and 8 to 11; Paenibacillus sp. [Kaulpiboon 2007]
- the immobilized and the crosslinked imprinted CGTase shows higher stability in the ranges from pH 3 to 7 and from pH 9 to 11; Paenibacillus macerans [Kaulpiboon 2007]
- the recombinant enzyme is more stable at higher temperature and lower pH; Paenibacillus sp. [Charoensakdi 2007]
- 10-11 (ATCC 21783, stability decreases by immobilization); Niallia circulans [Kato 1984]
- 4-10; Paenibacillus macerans [Ivony 1983]
- 4-10 (after 1 h of incubation, the enzyme shows less than 20% activity at pH 4.0 and 5.0, about 35% at pH 6.0, 100% at pH 7.0, about 80% at pH 8.0, about 30% at pH 9.0, and about 20% activity at pH 10.0); Alkalihalobacillus lehensis [Elbaz 2015]
- 4.5-11 (24 h, 25°C, stable); Paenibacillus campinasensis [Alves-Prado 2006]
- 5 (purified native enzyme, 50°C, 4 h, 34.2% retaining activity); Lysinibacillus sphaericus [Moriwaki 2009]
- 5 11 75% of maximal activity within this range; Niallia circulans [Vassileva 2007]
- 5 11 the enzyme retains 100% of its initial activity in a range of pH 7.0 to 9.0 after pre-incubation in buffer for 1 h at 25°C. The enzyme is highly stable at pH 5.0 and 11.0 as indicated by the maintenance of 77% and 72% residual activity, respectively; Bacillus sp. Y112 [Chen 2017]
- 5-10 (ATCC 21783); Niallia circulans [Nakamura 1976]
- 5-10.5 (activity is not lost by incubation at 4°C for 1 month); Weizmannia coagulans [Akimaru 1991]
- 5-11 (stable within); Salipaludibacillus agaradhaerens [Ibrahim 2012]
- 5-7 (the enzyme is stable for at least 60 min across a wide pH range of 5.0-7.0. The enzyme becomes unstable at higher pH as indicated by the residual activity dropping from 85% at pH 8.0 to less than 30% at pH 10.0); Bacillus sp. N-227 [Wang 2017]
- 5-8 (quite stable at 40°C for 3 h); Bacillus sp. (in: Bacteria) [Fujita 1990]
- 5-8 (the enzyme remains stable for 120 min at pH 5.0-8.0); Geobacillus stearothermophilus [Tao 2020]
- 5.5 (the half-life at pH 5.5 is 29.8 h); Paenibacillus macerans [Han 2013b]
- 5.5-10 (INMIA A/7); Bacillus sp. (in: Bacteria) [Tonkova 1998]
- 5.5-11 (strain 1011, wild-type and mutant enzyme, stable at 37°C for 30 min); Bacillus sp. (in: Bacteria) [Nakamura 1994]
- 5.5-8.5 (highly stable); Thermoactinomyces vulgaris [Abelyan 2002]
- 5.5-9; Geobacillus stearothermophilus, Niallia circulans [Tomita 1993, Abelyan 2002]
- 5.5-9 (C31); Niallia circulans [Pongsawasdi 1988]
- 5.5-9 (stable for 12 h at 40°C, below 40°C stable for 1 h at pH 6.0); Bacillus autolyticus [Tomita 1993]
- 5.5-9 (strain B-4006, highly stable); Geobacillus stearothermophilus [Abelyan 2002]
- 5.5-9.5; Weizmannia coagulans [Abelyan 2002]
- 5.5-9.5 (after incubation at various pH values within a wide range (pH 5.5-9.5) for 2 h, the enzyme shows higher than 90% residual activity); Parageobacillus thermoglucosidasius [Jia 2018]
- 5.5-9.5 (stable at 70°C); Weizmannia coagulans [Akimaru 1991]
- 5.5-9.5 (strain BIO-9m, highly stable); Bacillus licheniformis [Abelyan 2002]
- 6 8 the enzyme retains more than 80% activity at pH 6.0-8.0 for 30 min xw-6-66; Paenibacillus sp. [Li 2017b]
- 6-10; Weizmannia coagulans, Niallia circulans, Paenibacillus illinoisensis [Akimaru 1991, Abelyan 2002, Doukyu 2003]
- 6-10 (stable); Bacillus sp. (in: Bacteria) [Cao 2005]
- 6-10 (stable at 65°C); Niallia circulans [Akimaru 1991]
- 6-10 (strain B-3103, highly stable); Alkalihalobacillus alcalophilus [Abelyan 2002]
- 6-10 (strain BIO-13m, highly stable); Weizmannia coagulans [Abelyan 2002]
- 6-10 (the beta-cyclodextrin forming activity decreases with decreasing pH from 6.0 to 4.0, and increases with increasing pH from 10.0 to 11.0. However, there is no significant difference in the beta-cyclodextrin forming activity after 1 and 2 h of treatment at pH 6.0-10.0. With regard to gamma-cyclodextrin production, the enzyme activity increases with increasing pH from 4.0 to 8.0, and then decreases to 77.2% and 66.4% after 1 and 2 h at pH 11.0, respectively); Alkalihalobacillus pseudalcaliphilus [Zhang 2017]
- 6-10.5 (stable); Priestia megaterium [Pishtiyski 2008]
- 6-11 (HA3-3-2/ATCC 39612); Bacillus sp. (in: Bacteria) [Nomoto 1986]
- 6-11.5 (purified enzyme, stable); Paenibacillus campinasensis [Alves-Prado 2007]
- 6-7 (purified native enzyme, 50°C, 4 h, almost completely stable); Lysinibacillus sphaericus [Moriwaki 2009]
- 6-8; Niallia circulans [Akimaru 1991]
- 6-8 (ATCC 21783, immobilized enzyme, stable); Niallia circulans [Kato 1984]
- 6-8 (stable at 50°C); Bacillus subtilis [Akimaru 1991]
- 6-9; Niallia circulans [Abelyan 2002]
- 6-9 (stable at 70°C); Niallia circulans [Akimaru 1991]
- 6-9 (strain BIO-12H, highly stable); Salimicrobium halophilum [Abelyan 2002]
- 6-9 (strain E 192, only 14% decrease in activity); Niallia circulans [Bovetto 1992a]
- 6-9 (the enzyme is stable from pH 6.0 to 9.0 for 30 min with a gradual loss of activity at higher and lower pH values in the range of 6.0-9.0); Paenibacillus illinoisensis [Lee 2013]
- 6-9.5; Paenibacillus macerans [Li 2010b]
- 6-9.5 (stable at 55°C); Niallia circulans [Akimaru 1991]
- 6-9.5 (strain BIO-13H, highly stable); Salimicrobium halophilum [Abelyan 2002]
- 6-9.5 (strain BIO-3m, highly stable); Niallia circulans [Abelyan 2002]
- 6.5-8.5 (stable at 50°C); Paenibacillus macerans [Akimaru 1991]
- 6.5-9.5 (stable at 55°C); Bacillus ohbensis [Akimaru 1991]
- 7-10; Bacillus sp. (in: Bacteria) [Akimaru 1991]
- 7-10 (No. 5 strain); Bacillus sp. (in: Bacteria) [Kitahata 1974]
- 7-10 (stable at 65°C); Priestia megaterium [Akimaru 1991]
- 7-10 (strain BA-4229, highly stable); Alkalihalobacillus alcalophilus [Abelyan 2002]
- 7-11; Cytobacillus firmus [Gawande 1999]
- 7-12 (37°C, 30 min, stable); Bacillus sp. (in: Bacteria) [Hirano 2005]
- 7-8 (strain E 192, maximum stability, only 14% decrease in activity at pH 7.0); Niallia circulans [Bovetto 1992a]
- 7-9 (60°C, 30 min, stable); Bacillus sp. (in: Bacteria) [Sian 2004, Rahman 2006]
- 7-9.2 (stable at 50°C); Geobacillus stearothermophilus [Akimaru 1991]
- 8 (ATCC 21783, stable for about 2 weeks at 60°C); Niallia circulans [Kato 1984]
- 8 (the purified enzyme is maximally stable at pH 8.0); Cytobacillus firmus [Moriwaki 2007]
- 8-10; Paenibacillus macerans [Kitahata 1974, Tonkova 1998]
- 8-10 (purified native enzyme, 50°C, 4 h, 16.8% retaining activity); Lysinibacillus sphaericus [Moriwaki 2009]

Thermal stability:
- enzyme is more heat resistant after its pretreatment in pH 9.0 at high temperatures 65-70°C, than at pH 6.0 under the same reaction conditions; Alkalihalobacillus pseudalcaliphilus [Atanasova 2011]
- the recombinant enzyme is more stable at higher temperature and lower pH; Paenibacillus sp. [Charoensakdi 2007]
- thermal stability is improved in the presence of maltodextrin, starch or CaCl2; Salipaludibacillus agaradhaerens [Ibrahim 2012]
- 100 °C (purified enzyme, 20 min, 97% remaining activity); Pyrococcus furiosus [Lee 2007]
- 100 °C (the enzyme is inactivated by treatment at 100°C for 5 min); Paenibacillus barengoltzii [Castillo 2018]
- 105 °C (purified enzyme, 20 min, 60% remaining activity); Pyrococcus furiosus [Lee 2007]
- 110 °C (half-life 40 min); Thermococcus sp. [Tachibana 1999]
- 110 °C (purified enzyme, 20 min, 45% remaining activity); Pyrococcus furiosus [Lee 2007]
- 20-60 °C (the enzyme remains fully stable between 20 and 40°C for 30 min, while at 50°C activity decreases to about 65% and is lost at 60°C); Paenibacillus illinoisensis [Lee 2013]
- 25 °C (if submitted to strong stirring, promoting the apparition of gas bubbles and shear forces, the enzyme becomes inactivated at 25°C. This inactivation does not occur if the enzyme is immobilized on any porous support); Niallia circulans [Ferrarotti 2006]
- 30 °C (loses its activity rapidly in absence of substrate); Cytobacillus firmus [Gawande 1999]
- 30 °C (stable); Priestia megaterium [Pishtiyski 2008]
- 30 °C (the enzyme remains stable (more than 90% activity) for 120 min at 30°C); Geobacillus stearothermophilus [Tao 2020]
- 30-60 °C (at temperatures from 30 to 60°C, the enzyme retains at least 90% of the original activity for at least 1 h. The residual activity at 70°C is about 40%, and the activity decreases to 25% at 80°C); Bacillus sp. N-227 [Wang 2017]
- 30-65 °C (Bacillus sp. strain 8SB synthesises a thermostable alkaline beta-CGTase, stability of the enzymes from diverse strains is strain-dependent, overview); Bacillus sp. (in: Bacteria) [Atanasova 2008]
- 35-65 °C (purified native enzyme, 80% remaining activity at 35-65°C, pH 8.0, after 4 h, thermal deactivation above 70°C); Lysinibacillus sphaericus [Moriwaki 2009]
- 4-80 °C (enzyme is stable from 4-45°C, still has 85% activity after 30 min at 60°C, 40% activity after 30 min at 70°C, loses almost all activity after 30 min at 80°C); Paenibacillus illinoisensis [Doukyu 2003]
- 40 °C (2 h, no loss of activity); Alkalihalobacillus pseudalcaliphilus [Kitayska 2011]
- 40 °C (half-life about 8 h); Paenibacillus macerans [Li 2010b]
- 40 °C (purified native enzyme, thermal stability at 40°C is elevated 10fold in the presence of 1% maltodextrin); Bacillus sp. (in: Bacteria) [Jung 2007]
- 40 °C (purified recombinant enzymes, the wild-type enzyme shows a half-life of 8.0 h, the mutant enzymes of 6.0-7.9 h, overview); Paenibacillus macerans [Li 2009a]
- 40 °C (quite stable at pH 5.0-8.0 for 3 h); Bacillus sp. (in: Bacteria) [Fujita 1990, Tonkova 1998]
- 40 °C (stable for at least 1 h); Salipaludibacillus agaradhaerens [Ibrahim 2012]
- 40 °C (the half-life at 40°C is 7.6 h); Paenibacillus macerans [Han 2013b]
- 40 °C (the recombinant wild-type enzyme has a half-life of 8.0 h, while the recombinant K47 mutants show half-lives of 4.8-7.2 h); Paenibacillus macerans [Li 2009c]
- 40-50 °C (immobilized enzyme is stable at 40°C, heat inactivation above 50°C); Paenibacillus macerans [Ivony 1983]
- 40-60 °C (strain E 192, heat labile, rapid inactivation at temperatures above 45, remaining activity is 75% after 20 min at 40°C, 10% at 50°C and only 5% after 1 min at 60°C, protected by substrate and Ca2+ enzyme is stable for at least 24 h at pH 6.0, very stable at pH 7.0, 48 h without any loss of activity); Niallia circulans [Bovetto 1992a]
- 40-70 °C (the beta-cyclodextrin forming activity decreases to 94.6% and 89.2% after 1 and 2 h at 50°C, respectively, and decreases to 17.6% after 1 h at 70°C. After 2 h at 60°C and 60°C-70°C, the beta-cyclodextrin forming activity sharply decreases to 6% and 2.3%, respectively. After 1 and 2 h at 40°C or 50°C, the gamma-cyclodextrin forming activity slightly decreases. With the increase in temperature to 70°C, the gamma-cyclodextrin forming activity decreases to 15.2% after 1 h of treatment. Moreover, the gamma-cyclodextrin forming activity decreases to 8.9% and 2.1% after 2 h of treatment at 60°C and 70°C, respectively); Alkalihalobacillus pseudalcaliphilus [Zhang 2017]
- 40-90 °C (after 1 h of incubation, the enzyme shows about 43% activity at 40°C, about 80% at 50°C, about 90% at 55°C, 100% at 60°C, about 78% at 70°C, about 35% at 80°C, and about 20% activity at 90°C); Alkalihalobacillus lehensis [Elbaz 2015]
- 45 °C (half-life about 1.25 h); Paenibacillus macerans [Li 2010b]
- 45-55 °C (stable up to 45°C, 13.4% activity at 50°C, no activity above 55°C); Klebsiella oxytoca [Bender 1977]
- 50 °C; Bacillus sp. (in: Bacteria), Paenibacillus macerans, Niallia circulans [Pongsawasdi 1988, Tonkova 1998, Abelyan 2002]
- 50 °C (1 h, enzyme retains more than 90% of the original activity up to 50°C); Bacillus sp. (in: Bacteria) [Hirano 2005]
- 50 °C (1 h, purified enzyme, 65% remaining activity); Paenibacillus pabuli [Jemli 2007]
- 50 °C (30 min, stable); Bacillus subtilis, Escherichia coli, Paenibacillus macerans [Jeang 2005]
- 50 °C (C31, stable up to); Niallia circulans [Pongsawasdi 1988]
- 50 °C (INMIA 3849, stable up to); Salimicrobium halophilum [Tonkova 1998]
- 50 °C (at incubation temperatures below 50°C, the enzyme maintains residual activity higher than 97% after 2 h. The residual activity of the enzyme decreases rapidly at temperatures higher than 50°C but remains stable at a lower level of activity); Parageobacillus thermoglucosidasius [Jia 2018]
- 50 °C (half-life about 0.5 h); Paenibacillus macerans [Li 2010b]
- 50 °C (strain BIO-12H); Salimicrobium halophilum [Abelyan 2002]
- 50 °C (strain BIO-2m); Paenibacillus macerans [Abelyan 2002]
- 50-55 °C (thermal stability of immobilized enzyme on chitosan increases from 50°C to 55°C); Paenibacillus macerans [Lee 1991]
- 50-60 °C (purified enzyme is quite stable at 50°C, but loses 80% of its activity at 60°C for 30 min); Paenibacillus macerans [Stavn 1979]
- 50-70 °C (immobilized enzyme is more stable than soluble enzyme, inactivation of the soluble enzyme at 50°C is 1.6 times, at 60°C is 6.9 times and at 70°C is 24.3 times faster); Paenibacillus macerans [Ivony 1983]
- 55 °C; Salimicrobium halophilum [Tonkova 1998]
- 55 °C (1 h, purified enzyme, 21% remaining activity); Paenibacillus pabuli [Jemli 2007]
- 55 °C (1 h, stable up to); Paenibacillus campinasensis [Alves-Prado 2006]
- 55 °C (INMIA A/7, thermolabile at temperatures higher than); Bacillus sp. (in: Bacteria) [Tonkova 1998]
- 55 °C (No. 5 strain, stable below); Bacillus sp. (in: Bacteria) [Kitahata 1974]
- 55 °C (half-life of soluble enzyme at pH 7 is 1.5 h. The immobilization of the enzyme on CNBr-agarose does not promote an increment in the stability of the enzyme at 55°C, although it prevents the effect of the stirred system); Niallia circulans [Ferrarotti 2006]
- 55 °C (strain BIO-13H); Salimicrobium halophilum [Abelyan 2002]
- 58-60 °C (BIO-3m); Niallia circulans [Abelyan 2002]
- 58-60 °C (BIO-9m); Bacillus licheniformis [Abelyan 2002]
- 58-60 °C (undergoes rapid inactivation); Weizmannia coagulans, Bacillus licheniformis, Niallia circulans, Paenibacillus macerans, Salimicrobium halophilum [Abelyan 2002]
- 60 °C; Geobacillus stearothermophilus, Paenibacillus macerans, Bacillus licheniformis [Nakamura 1976, Tonkova 1998, Abelyan 2002]
- 60 °C (1 h, purified enzyme, no activity); Paenibacillus pabuli [Jemli 2007]
- 60 °C (2 h, almost no loss of activity); Alkalihalobacillus pseudalcaliphilus [Kitayska 2011]
- 60 °C (30 min, about 50% loss of activity); Bacillus subtilis, Paenibacillus macerans [Jeang 2005]
- 60 °C (30 min, about 90% loss of activity); Escherichia coli [Jeang 2005]
- 60 °C (5 mM CaCl2 shifts the apparent melting point from 60°C to 69°C); Anaerobranca gottschalkii [Thiemann 2004]
- 60 °C (ATCC 21783 easily inactivated by 5 min heat treatment); Niallia circulans [Tonkova 1998]
- 60 °C (ATCC 21783, stable at pH 8.0 for about 2 weeks); Niallia circulans [Kato 1984]
- 60 °C (ATCC 21783, stable up to); Niallia circulans [Nakamura 1976]
- 60 °C (ATCC 21783, stable up to, Ca2+ addition increases thermal stability); Niallia circulans [Nakamura 1976]
- 60 °C (half-life 22 min for wild-type, 57 min for mutant carrying B domain from Bacillus stearothermophilus ET1); Bacillus sp. (in: Bacteria) [Goh 2012b]
- 60 °C (half-life 22 min for wild-type, 94 min for mutant S182G, 31 min for mutant S182E); Bacillus sp. (in: Bacteria) [Goh 2012a]
- 60 °C (half-life: 9.7 min for wild-type enzyme, 8 min for mutant enzyme T186Y, 35 min for mutant enzyme N188D, 11.6 min for mutant enzyme K192E and 56 min for mutant enzyme N188D/K192R); Niallia circulans [Leemhuis 2004]
- 60 °C (pH 6.0, 30 min, 5% loss of activity); Bacillus sp. (in: Bacteria) [Rahman 2006]
- 60 °C (pH 6.0, 30 min, native enzyme shows about 10% loss of activity. Iimmobilized and crosslinked imprinted CGTase are stable); Paenibacillus sp. [Kaulpiboon 2007]
- 60 °C (pH 6.0, 30 min, native enzyme shows about 10% loss of activity. Immobilized and crosslinked imprinted CGTase are stable); Paenibacillus macerans [Kaulpiboon 2007]
- 60 °C (pH 6.0, 30 min, stable up to); Bacillus sp. (in: Bacteria) [Sian 2004]
- 60 °C (purified enzyme, 20 min during the purification process, 1.5fold increased enzymatic activity); Pyrococcus furiosus [Lee 2007]
- 60 °C (purified enzyme, highly stable below 60°C); Cytobacillus firmus [Moriwaki 2007]
- 60 °C (stable below); Cytobacillus firmus [Moriwaki 2007]
- 60 °C (stable up to wild-type enzyme); Cytobacillus firmus [Lee 2003]
- 60 °C (strain B-4006); Geobacillus stearothermophilus [Abelyan 2002]
- 60 °C (strain BA-4229); Alkalihalobacillus alcalophilus [Abelyan 2002]
- 60 °C (strain BIO-3m); Niallia circulans [Abelyan 2002]
- 60 °C (strain BIO-9m); Bacillus licheniformis [Abelyan 2002]
- 60 °C (strain IFO3490, stable below, retains 100% activity); Paenibacillus macerans [Kitahata 1974, Tonkova 1998]
- 60 °C (the enzyme is thermally stable up to 60°C without substrate during 1 h in the presence of 10 mM CaCl2); Paenibacillus campinasensis [Alves-Prado 2007]
- 60-80 °C (the native enzyme shows a half-life of 93.45 min, 56.34 min, and 43.57 min at 60, 70, and 80°C, respectively); Bacillus cereus [Abdel-Naby 2015]

Enzyme: EC 2.4.1.19: cyclomaltodextrin glucanotransferase.

References:
[Kitahata 1974] Kitahata, S.; Tsuyama, N.; Okada, S. Purification and some properties of cyclodextrin glycosyltransferase from a strain of Bacillus species (1974), Agric. Biol. Chem., 38, 387-393.
[Nakamura 1976] Nakamura, N.; Horikoshi, K. Purification and properties of neutral-cyclodextrin glycosyl-transferase of an alkalophilic Bacillus sp. (1976), Agric. Biol. Chem., 40, 1785-1791.
[Bender 1977] Bender, H. Cyclodextrin glucanotransferase from Klebsiella pneumoniae. 1. Formation, purification and properties of the enzyme from Klebsiella pneumoniae M 5 al (1977), Arch. Microbiol., 111, 271-282.
[Stavn 1979] Stavn, A.; Granum, P.E. Purification and physiocochemical properties of an extra-cellular cycloamylose (cyclodextrin) glucanotransferase from Bacillus macerans (1979), Carbohydr. Res., 75, 243-250.
[Ivony 1983] Ivony, K.; Szajani, B.; Seres, G. Immobilization of starch-degrading enzymes. I. A comparative study on soluble and immobilized cyclodextrin glycosyltransferase (1983), J. Appl. Biochem., 5, 158-164.
[Kato 1984] Kato, T.; Horikoshi, K. Immobilzed cyclomaltodextrin glucanotransferase of an alkalophilic Bacillus sp. No. 38-2 (1984), Biotechnol. Bioeng., 26, 595-598.
[Nomoto 1986] Nomoto, M.; Chen, C.C.; Sheu, D.C. Purification and characterization of cyclodextrin glucanotransferase from an alkalophilic bacterium of Taiwan (1986), Agric. Biol. Chem., 50, 2701-2707.
[Pongsawasdi 1988] Pongsawasdi, P.; Yagisawa, M. Purification and properties of cyclomaltodextrin glucanotransferase from Bacillus circulans (1988), Agric. Biol. Chem., 52, 1099-1103.
[Fujita 1990] Fujita, Y.; Tsubouchi, H.; Inagi, Y.; Tomita, K.; Ozaki, A.; Nakanishi, K. Purification and properties of cyclodextrin glycosyltransferase from Bacillus sp. AL-6 (1990), J. Ferment. Bioeng., 70, 150-154.
[Akimaru 1991] Akimaru, K.; Yagi, T.; Yamamoto, S. Purification and properties of Bacillus coagulans cyclomaltodextrin glucanotransferase (1991), J. Ferment. Bioeng., 71, 322-328.
[Lee 1991] Lee, S.H.; Shin, H.D.; Lee, Y.H. Evaluation of immobilization methods for cyclodextrin glucanotransferase and characterization of its enzymic properties (1991), J. Microbiol. Biotechnol., 1, 54-62.
[Bovetto 1992a] Bovetto, L.J.; Backer, D.P.; Villette, J.R.; Sicard, P.J.; Bouquelet, S.J.L. Cyclomaltodextrin glucanotransferase from Bacillus circulans E 192. I. Purification and characterization of the enzyme (1992), Biotechnol. Appl. Biochem., 15, 48-58.
[Tomita 1993] Tomita, K.; Kaneda, M.; Kawamura, K.; Nakanishi, K. Purification and properties of a cyclodextrin glucanotransferase from Bacillus autolyticus 11149 and selective formation of beta-cyclodextrin (1993), J. Ferment. Bioeng., 75, 89-92.
[Nakamura 1994] Nakamura, A.; Haga, K.; Yamane, K. Four aromatic residues in the active center of cyclodextrin glucanotransferase from alkalophilic Bacillus sp. 1011: effects of replacements on substrate binding and cyclization characteristics (1994), Biochemistry, 33, 9929-9936.
[Tonkova 1998] Tonkova, A. Bacterial cyclodextrin glucanotransferase (1998), Enzyme Microb. Technol., 22, 678-686.
[Gawande 1999] Gawande, B.N.; Goel, A.; Patkar, A.Y.; Nene, S.N. Purification and properties of a novel raw starch degrading cyclomaltodextrin glucanotransferase from Bacillus firmus (1999), Appl. Microbiol. Biotechnol., 51, 504-509.
[Tachibana 1999] Tachibana, Y.; Kuramura, A.; Shirasaka, N.; Suzuki, Y.; Yamamoto, T.; Fujiwara, S.; Takagi, M.; Imanaka, T. Purification and characterization of an extremely thermostable cyclomaltodextrin glucanotransferase from a newly isolated hyperthermophilic archaeon, a Thermococcus sp (1999), Appl. Environ. Microbiol., 65, 1991-1997.
[Yamamoto 1999] Yamamoto, T.; Shiraki, K.; Fujiwara, S.; Takagi, M.; Fukui, K.; Imanaka, T. In vitro heat effect on functional and conformational changes of cyclodextrin glucanotransferase from hyperthermophilic archaea (1999), Biochem. Biophys. Res. Commun., 265, 57-61.
[Abelyan 2002] Abelyan, V.A.; Balayan, A.M.; Manukyan, L.S.; Afyan, K.B.; Meliksetyan, V.S.; Andreasyan, N.A.; Markosyan, A.A. Characteristics of cyclodextrin production using cyclodextrin glucanotransferases from various groups of microorganisms (2002), Appl. Biochem. Microbiol., 38, 616-624.
[Doukyu 2003] Doukyu, N.; Kuwahara, H.; Aono, R. Isolation of Paenibacillus illinoisensis that produces cyclodextrin glucanotransferase resistant to organic solvents (2003), Biosci. Biotechnol. Biochem., 67, 334-340.
[Hirano 2005] Hirano, K.; Ishihara, T.; Ogasawara, S.; Maeda, H.; Abe, K.; Nakajima, T.; Yamagata, Y. Molecular cloning and characterization of a novel gamma-CGTase from alkalophilic Bacillus sp. (2005), Appl. Microbiol. Biotechnol., 70, 193-201.
[Thiemann 2004] Thiemann, V.; Donges, C.; Prowe, S.G.; Sterner, R.; Antranikian, G. Characterisation of a thermoalkali-stable cyclodextrin glycosyltransferase from the anaerobic thermoalkaliphilic bacterium Anaerobranca gottschalkii (2004), Arch. Microbiol., 182, 226-235.
[Cao 2005] Cao, X.; Jin, Z.; Wang, X.; Chen, F. A novel cyclodextrin glycosyltransferase from an alkalophilic Bacillus species: purification and characterization (2005), Food Res. Int., 38, 309-314.
[Lee 2003] Lee, K.W.; Shin, H.D.; Lee, Y.H. Catalytic function and affinity purification of site-directed mutant beta-cyclodextrin glucanotransferase from alkalophilic Bacillus firmus var. alkalophilus (2003), J. Mol. Catal. B, 26, 157-165.
[Sian 2004] Sian, H.K.; Said, M.; Hassan, O.; Kamaruddin, K.; Ismail, A.F.; Rahman, R.A.; Mahmood, N.A.N.; Illias, R.M. Purification and characterization of cyclodextrin glucanotransferase from alkalophilic Bacillus sp. G1 (2004), Proc. Biochem., 40, 1101-1111.
[Leemhuis 2004] Leemhuis, H.; Rozeboom, H.J.; Dijkstra, B.W.; Dijkhuizen, L. Improved thermostability of Bacillus circulans cyclodextrin glycosyltransferase by the introduction of a salt bridge (2004), Proteins, 54, 128-134.
[Qi 2004] Qi, Q.; She, X.; Endo, T.; Zimmermann, W. Effect of the reaction temperature on the transglycosylation reactions catalyzed by the cyclodextrin glucanotransferase from Bacillus macerans for the synthesis of large-ring cyclodextrins (2004), Tetrahedron, 60, 799-806.
[Alves-Prado 2006] Alves-Prado, H.F.; Gomes, E.; Da Silva, R. Evaluation of solid and submerged fermentations for the production of cyclodextrin glycosyltransferase by Paenibacillus campinasensis H69-3 and characterization of crude enzyme (2006), Appl. Biochem. Biotechnol., 129-132, 234-246.
[Ferrarotti 2006] Ferrarotti, S.A.; Bolivar, J.M.; Mateo, C.; Wilson, L.; Guisan, J.M.; Fernandez-Lafuente, R. Immobilization and stabilization of a cyclodextrin glycosyltransferase by covalent attachment on highly activated glyoxyl-agarose supports (2006), Biotechnol. Prog., 22, 1140-1145.
[Tardioli 2006] Tardioli, P.W.; Zanin, G.M.; de Moraes, F.F. Characterization of Thermoanaerobacter cyclomaltodextrin glucanotransferase immobilized on glyoxyl-agarose (2006), Enzyme Microb. Technol., 39, 1270-1278.
[Rahman 2006] Rahman, K.; Illias, R.M.; Hassan, O.; Mahmood, N.A.; Rashid, N.A. Molecular cloning of a cyclodextrin glucanotransferase gene from alkalophilic Bacillus sp. TS1-1 and characterization of the recombinant enzyme (2006), Enzyme Microb. Technol., 39, 74-84.
[Kaulpiboon 2007] Kaulpiboon, J.; Pongsawasdi, P.; Zimmermann, W. Molecular imprinting of cyclodextrin glycosyltransferases from Paenibacillus sp. A11 and Bacillus macerans with gamma-cyclodextrin (2007), FEBS J., 274, 1001-1010.
[Jeang 2005] Jeang, C.L.; Lin, D.G.; Hsieh, S.H. Characterization of cyclodextrin glycosyltransferase of the same gene expressed from Bacillus macerans, Bacillus subtilis, and Escherichia coli (2005), J. Agric. Food Chem., 53, 6301-6304.
[Vassileva 2007] Vassileva, A.; Atanasova, N.; Ivanova, V.; Dhulster, P.; Tonkova, A. Characterisation of cyclodextrin glucanotransferase from Bacillus circulans ATCC 21783 in terms of cyclodextrin production (2007), Ann. Microbiol., 57, 609-615.
[Alves-Prado 2007] Alves-Prado, H.F.; Gomes, E.; da Silva, R. Purification and characterization of a cyclomaltodextrin glucanotransferase from Paenibacillus campinasensis strain H69-3 (2007), Appl. Biochem. Biotechnol., 137-140, 41-55.
[Pishtiyski 2008] Pishtiyski, I.; Popova, V.; Zhekova, B. Characterization of cyclodextrin glucanotransferase produced by Bacillus megaterium (2008), Appl. Biochem. Biotechnol., 144, 263-272.
[Amud 2008] Amud, A.E.; da Silva, G.R.; Tardioli, P.W.; Soares, C.M.; Moraes, F.F.; Zanin, G.M. Methods and supports for immobilization and stabilization of cyclomaltodextrin glucanotransferase from Thermoanaerobacter (2008), Appl. Biochem. Biotechnol., 146, 189-201.
[Atanasova 2008] Atanasova, N.; Petrova, P.; Ivanova, V.; Yankov, D.; Vassileva, A.; Tonkova, A. Isolation of novel alkaliphilic Bacillus strains for cyclodextrin glucanotransferase production (2008), Appl. Biochem. Biotechnol., 149, 155-167.
[Jemli 2007] Jemli, S.; Ben Messaoud, E.; Ayadi-Zouari, D.; Naili, B.; Khemakhem, B.; Bejar, S. A beta-cyclodextrin glycosyltransferase from a newly isolated Paenibacillus pabuli US132 strain: purification, properties and potential use in bread-making (2007), Biochem. Eng. J., 34, 44-50.
[Jung 2007] Jung, S.; Kim, T.; Lee, K.; Lee, Y. Catalytic properties of beta -cyclodextrin glucanotransferase from alkalophilic Bacillus sp. BL-12 and intermolecular transglycosylation of stevioside (2007), Biotechnol. Bioprocess Eng., 12, 207-212.
[Lee 2007] Lee, M.H.; Yang, S.J.; Kim, J.W.; Lee, H.S.; Kim, J.W.; Park, K.H. Characterization of a thermostable cyclodextrin glucanotransferase from Pyrococcus furiosus DSM3638 (2007), Extremophiles, 11, 537-541.
[Charoensakdi 2007] Charoensakdi, R.; Murakami, S.; Aoki, K.; Rimphanitchayakit, V.; Limpaseni, T. Cloning and expression of cyclodextrin glycosyltransferase gene from Paenibacillus sp. T16 isolated from hot spring soil in northern Thailand (2007), J. Biochem. Mol. Biol., 40, 333-340.
[Moriwaki 2007] Moriwaki, C.; Costa, G.L.; Pazzetto, R.; Zanin, G.M.; Moraes, F.F.; Portilho, M.; Matioli, G. Production and characterization of a new cyclodextrin glycosyltransferase from Bacillus firmus isolated from Brazilian soil (2007), Process Biochem., 42, 1384-1390.
[Li 2009a] Li, Z.; Zhang, J.; Wang, M.; Gu, Z.; Du, G.; Li, J.; Wu, J.; Chen, J. Mutations at subsite -3 in cyclodextrin glycosyltransferase from Paenibacillus macerans enhancing alpha-cyclodextrin specificity (2009), Appl. Microbiol. Biotechnol., 83, 483-490.
[Moriwaki 2009] Moriwaki, C.; Ferreira, L.; Rodella, J.; Matioli, G. A novel cyclodextrin glycosyltransferase from Bacillus sphaericus strain 41: production, characterization and catalytic properties (2009), Biochem. Eng. J., 48, 124-131.
[Svensson 2009] Svensson, D.; Ulvenlund, S.; Adlercreutz, P. Efficient synthesis of a long carbohydrate chain alkyl glycoside catalyzed by cyclodextrin glycosyltransferase (CGTase) (2009), Biotechnol. Bioeng., 104, 854-861.
[Jaitak 2009] Jaitak, V.; Kaul, V.K.; Bandna, V.K.; Kumar, N.; Singh, B.; Savergave, L.S.; Jogdand, V.V.; Nene, S. Simple and efficient enzymatic transglycosylation of stevioside by beta-cyclodextrin glucanotransferase from Bacillus firmus (2009), Biotechnol. Lett., 31, 1415-1420.
[Li 2009c] Li, Z.F.; Zhang, J.Y.; Sun, Q.; Wang, M.; Gu, Z.B.; Du, G.C.; Wu, J.; Chen, J. Mutations of lysine 47 in cyclodextrin glycosyltransferase from Paenibacillus macerans enhance beta-cyclodextrin specificity (2009), J. Agric. Food Chem., 57, 8386-8391.
[Kaulpiboon 2010a] Kaulpiboon, J.; Pongsawasdi, P.; Zimmermann, W. Altered product specificity of a cyclodextrin glycosyltransferase by molecular imprinting with cyclomaltododecaose (2010), J. Mol. Recognit., 23, 480-485.
[Kitayska 2011] Kitayska, T.; Petrova, P.; Ivanova, V.; Tonkova, A.I. Purification and properties of a new thermostable cyclodextrin glucanotransferase from Bacillus pseudalcaliphilus 8SB (2011), Appl. Biochem. Biotechnol., 165, 1285-1295.
[Han 2013a] Han, R.; Liu, L.; Shin, H.D.; Chen, R.R.; Du, G.; Chen, J. Site-saturation engineering of lysine 47 in cyclodextrin glycosyltransferase from Paenibacillus macerans to enhance substrate specificity towards maltodextrin for enzymatic synthesis of 2-O-D-glucopyranosyl-L-ascorbic acid (AA-2G) (2013), Appl. Microbiol. Biotechnol., 97, 5851-5860.
[Li 2010b] Li, Z.; Li, B.; Gu, Z.; Du, G.; Wu, J.; Chen, J. Extracellular expression and biochemical characterization of alpha-cyclodextrin glycosyltransferase from Paenibacillus macerans (2010), Carbohydr. Res., 345, 886-892.
[Bautista 2012] Bautista, V.; Esclapez, J.; Perez-Pomares, F.; Martinez-Espinosa, R.M.; Camacho, M.; Bonete, M.J. Cyclodextrin glycosyltransferase: a key enzyme in the assimilation of starch by the halophilic archaeon Haloferax mediterranei (2012), Extremophiles, 16, 147-159.
[Ibrahim 2012] Ibrahim, A.S.; Al-Salamah, A.A.; El-Tayeb, M.A.; El-Badawi, Y.B.; Antranikian, G. A novel cyclodextrin glycosyltransferase from alkaliphilic Amphibacillus sp. NPST-10: purification and properties (2012), Int. J. Mol. Sci., 13, 10505-10522.
[Goh 2012a] Goh, P.H.; Illias, R.M.; Goh, K.M. Rational mutagenesis of cyclodextrin glucanotransferase at the calcium binding regions for enhancement of thermostability (2012), Int. J. Mol. Sci., 13, 5307-5323.
[Atanasova 2011] Atanasova, N.; Kitayska, T.; Bojadjieva, I.; Yankov, D.; Tonkova, A. A novel cyclodextrin glucanotransferase from alkaliphilic Bacillus pseudalcaliphilus 20RF: purification and properties (2011), Process Biochem., 46, 116-122.
[Goh 2012b] Goh, P.; Illias, R.; Goh, K. Domain replacement to elucidate the role of B domain in CGTase thermostability and activity (2012), Process Biochem., 47, 2123-2130.
[Han 2013b] Han, R.; Liu, L.; Shin, H.; Chen, R.; Li, J.; Du, G.; Chen, J. Systems engineering of tyrosine 195, tyrosine 260, and glutamine 265 in cyclodextrin glycosyltransferase from Paenibacillus macerans to enhance maltodextrin specificity for 2-O-D-glucopyranosyl-L-ascorbic acid synthesis (2013), Appl. Environ. Microbiol., 79, 672-677.
[Elbaz 2015] Elbaz, A.F.; Sobhi, A.; ElMekawy, A. Purification and characterization of cyclodextrin beta-glucanotransferase from novel alkalophilic bacilli (2015), Bioprocess Biosyst. Eng., 38, 767-776.
[Abdel-Naby 2015] Abdel-Naby, M.A.; Fouad, A.A.; El-Refai, H.A. Catalytic and thermodynamic properties of glycosylated Bacillus cereus cyclodextrin glycosyltransferase (2015), Int. J. Biol. Macromol., 76, 132-137.
[Lee 2013] Lee, Y.; Zhou, Y.; Park, D.; Chang, J.; Choi, Y. beta-Cyclodextrin production by the cyclodextrin glucanotransferase from Paenibacillus illinoisensis ZY-08: Cloning, purification, and properties (2013), World J. Microbiol. Biotechnol., 29, 865-873.
[Wang 2017] Wang, H.; Zhou, W.; Li, H.; Rie, B.; Piao, C. Improved activity of beta-cyclodextrin glycosyltransferase from Bacillus sp. N-227 via mutagenesis of the conserved residues (2017), 3 Biotech, 7, 149 .
[Tao 2020] Tao, X.; Su, L.; Wang, L.; Chen, X.; Wu, J. Improved production of cyclodextrin glycosyltransferase from Bacillus stearothermophilus NO2 in Escherichia coli via directed evolution (2020), Appl. Microbiol. Biotechnol., 104, 173-185 .
[Sonnendecker 2019a] Sonnendecker, C.; Zimmermann, W. Domain shuffling of cyclodextrin glucanotransferases for tailored product specificity and thermal stability (2019), FEBS Open Bio, 9, 384-395 .
[Upadhyay 2019] Upadhyay, D.; Sharma, S.; Shrivastava, D.; Kulshreshtha, N.M. Production and characterization of beta-cyclodextrin glucanotransferase from Bacillus sp. ND1 (2019), J. Basic Microbiol., 59, 192-205 .
[Chen 2017] Chen, X.; Huang, L.; Sun, J.; Liu, J.; Wang, W.; Sun, M.; Hao, J. Production and characterization of a new alpha-cyclodextrin glycosyltransferase from a marine strain of Bacillus sp. Y112 (2017), J. Biobased Mat. Bioenergy, 11, 236-241 .
[Zhang 2017] Zhang, J.; Zhang, Y.; Li, M. High-level secretion and characterization of cyclodextrin glycosyltransferase in recombinant Komagataella phaffii (2017), J. Biotechnol., 259, 126-134 .
[Castillo 2018] Castillo, J.; Caminata Landriel, S.; Sanchez Costa, M.; Taboga, O.A.; Berenguer, J.; Hidalgo, A.; Ferrarotti, S.A.; Costa, H. A single mutation in cyclodextrin glycosyltransferase from Paenibacillus barengoltzii changes cyclodextrin and maltooligosaccharides production (2018), Protein Eng. Des. Sel., 31, 399-407 .
[Li 2017b] Li, Y.; Wei, L.; Zhu, Z.; Li, S.; Wang, J.; Xin, Q.; Wang, H.; Lu, F.; Qin, H. Rational design to change product specificities and thermostability of cyclodextrin glycosyltransferase from Paenibacillus sp. (2017), RSC Adv., 7, 13726-13732 .
[Jia 2018] Jia, X.; Ye, X.; Chen, J.; Lin, X.; Vasseur, L.; You, M. Purification and biochemical characterization of a cyclodextrin glycosyltransferase from Geobacillus thermoglucosidans CHB1 (2018), Starch Staerke, 70, 1700016 .